SNX29
Organism: Homo sapiens
Identifier: Q8TEQ0
Protein name: Sorting nexin-29

Regulation collected from pathway and interaction resources:
AR (Androgen receptor) regulates transcription of SNX29 [HTRIdb; PMID 20610535]
FOXP3 (Forkhead box protein P3) regulates transcription of SNX29 [HTRIdb; PMID 20554955]
STAT6 (Signal transducer and activator of transcription 6) regulates transcription of SNX29 [PAZAR; PMID 21828071]

Intercellular roles and location: intracellular